Sphingosine
Oryctolagus cuniculus, Comparative Toxicogenomics Database, MeSH D013110

Interactions in context:
- Sphingosine inhibits the reaction [PRL protein results in increased expression of CSN1S1 mRNA] (PMID 8472863)
- Sphingosine inhibits the reaction [PRL protein results in increased secretion of CSN1S1 protein] (PMID 8472863)
